Organism: Homo sapiens

Complexes listed under this subunit:
- [this subunit] x3 [PDB; PDB:1le6, PDB:5owc, PDB:5g3m, PDB:1le7, PDB:6g5j, PDB:4uy1, PDB:5ow8]

Subunit: PLA2G10